trimethylene-bis(4-hydroxyiminomethylpyridinium)
Electrophorus electricus, Comparative Toxicogenomics Database, MeSH C106320

Interactions in context:
- trimethylene-bis(4-hydroxyiminomethylpyridinium) inhibits the reaction [methamidophos results in decreased activity of ACHE protein] (PMID 7059283)
